# small regulatory RNA RydC
KEGG ortholog K18509
Symbol: rydC

Pathways
- Biofilm formation - Escherichia coli (map02026)

Functional classification
- KEGG Orthology (KO) > Brite Hierarchies > Protein families: genetic information processing > Messenger RNA biogenesis
- KEGG Orthology (KO) > Brite Hierarchies > RNA family > Non-coding RNAs
- Messenger RNA biogenesis > Prokaryotic type > Bacterial mRNA degradation factors > Other RNA degradation factors > Bacterial Small RNA Regulators
- Non-coding RNAs > Other prokaryotic RNA > Small regulatory RNA

Genes in model organisms
- Escherichia coli K-12 MG1655: rydC

References
- Antal M et al. A small bacterial RNA regulates a putative ABC transporter. J Biol Chem 280:7901-8 (2005) doi:10.1074/jbc.M413071200
